GPN1 (GPN-loop GTPase 1)
Signalling relations curated in SPIKE. Organism: Homo sapiens.

Interacts with: XPA (Y2H) [PMID 11058119]; ZBED1 (IP) [PMID 16189514, 16713569]